probable lipoprotein (PA1199)

Organism: Pseudomonas aeruginosa PAO1
Specific function: dipeptidyl-peptidase activity

Gene Ontology
Function: dipeptidyl-peptidase activity